FAM224B (Homo sapiens): relations recorded in Comparative Toxicogenomics Database

FAM224B is affected by benzo[a]pyrene [PMID 27901495]; valproic acid [PMID 29154799].